# Mitochondrial basic amino acids transporter (gene SLC25A29, UniProt Q8BL03, HMDBP12725); also called Carnitine/acylcarnitine translocase-like, Mitochondrial carnitine/acylcarnitine carrier protein CACL, Mitochondrial ornithine transporter 3, Solute carrier family 25 member 29, CACT-like

Organism: Mus musculus
Specific function: Transports arginine, lysine, homoarginine, methylarginine and, to a much lesser extent, ornithine and histidine. Does not transport carnitine nor acylcarnitines. Functions by both counter-exchange and uniport mechanisms (By similarity). Can restore ornithine transport in cells lacking the primary mitochondrial ornithine transporter SLC25A15 (PubMed:19287344).
Domains: Mito_carr (PF00153)

## Pathways
Thermogenesis (map04714)

## Associated metabolites
Methylarginine

## Gene Ontology
Biological process: amino acid transport; acyl carnitine transport; L-arginine transmembrane transport; L-histidine transmembrane transport; L-lysine transmembrane transport; mitochondrial L-ornithine transmembrane transport; ornithine transport
Cellular component: mitochondrial inner membrane; integral to membrane; mitochondrion
Molecular function: basic amino acid transmembrane transporter activity; high-affinity lysine transmembrane transporter activity; high-affinity arginine transmembrane transporter activity; acyl carnitine transmembrane transporter activity

## References
PMID 15489334, PMID 16141072, PMID 12882971, PMID 21183079, PMID 19287344